Pathway figure: cAMP/PKA network
Paper: Sigmoid colon mucosal gene expression supports alterations of neuronal signaling in irritable bowel syndrome with constipation. Elizabeth J. Videlock, et al. Am J Physiol Gastrointest Liver Physiol. 2018 Jul 1;315(1):G140-G157. PMC6109711, F3
Candidate Homo sapiens genes, from OCR of the figure and alias matching: AMHR2, PANX2, SNCG, PTPN7, HPGD, PPP1CA, HMGB1, SMARCA4, CDK5, PPP1R10, CREM, EP300, HIPK2, HNF4A, CTNNB1, MITF, SIX3, VDAC2, P2RY14, SOX5

Caption: IPA pathway analysis network for the cAMP/PKA module. Genes not in the cAMP/PKA module have shapes outlined in dashed lines. Fill is proportional to fold change from the microarray data (darker = greater fold change), and all are upregulated except for P2RY14. Figure generated using IPA (Qiagen, Valencia, CA).
